Curated chemical-gene interactions, Comparative Toxicogenomics Database
Organism: Cavia porcellus

Interactions in context:
- the compound analog binds to and affects the activity of HTR4 protein (PMID 12502367)

Compound: Quinolines (MeSH D011804)
